2-oxoisovalerate dehydrogenase subunit beta, mitochondrial (BCKDHB, UniProt P21953)

Organism: Homo sapiens
EC: 1.2.4.4

Function
The branched-chain alpha-keto dehydrogenase complex catalyzes the overall conversion of alpha-keto acids to acyl-CoA and CO(2). It contains multiple copies of three enzymatic components: branched-chain alpha-keto acid decarboxylase (E1), lipoamide acyltransferase (E2) and lipoamide dehydrogenase (E3).

Reactions catalysed
Ketoleucine => 3-Methyl-1-hydroxybutyl-ThPP
3-Methyl-1-hydroxybutyl-ThPP + Lipoamide => S-(3-Methylbutanoyl)-dihydrolipoamide-E
α-Ketoisovaleric acid => 2-Methyl-1-hydroxypropyl-ThPP 
2-Methyl-1-hydroxypropyl-ThPP  => S-(2-Methylpropionyl)-dihydrolipoamide-E
Thiamine pyrophosphate => 3-Methyl-1-hydroxybutyl-ThPP + 2-Methyl-1-hydroxypropyl-ThPP 
3-Methyl-1-hydroxybutyl-ThPP + 2-Methyl-1-hydroxypropyl-ThPP  => Thiamine pyrophosphate
3-Methyl-2-oxovaleric acid + Thiamine pyrophosphate => 2-Methyl-1-hydroxypropyl-ThPP  + Carbon dioxide
Lipoamide + 2-Methyl-1-hydroxypropyl-ThPP  => S-(2-Methylbutanoyl)-dihydrolipoamide + Thiamine pyrophosphate
Thiamine pyrophosphate => 2-Methyl-1-hydroxypropyl-ThPP 
Lipoamide => S-(2-Methylpropionyl)-dihydrolipoamide-E